MNXR173665: toluene dioxygenase

Reaction: trichloroethene + H2O = glyoxylate + 3 chloride
Not balanced or not checked.
Compounds:
- trichloroethene (MNXM1198; chebi:16602), C2HCl3, charge 0, SMILES ClC=C(Cl)Cl
- H2O (WATER; mnx:WATER), H2O, charge 0, SMILES [H]O[H]
- glyoxylate (MNXM69; chebi:36655), C2HO3, charge -1, SMILES O=CC(=O)[O-]
- chloride (MNXM735978; chebi:17996), Cl, charge -1, SMILES [Cl-]
EC numbers: 1.14.12.11 (toluene dioxygenase)

The same reaction in each source database:
- ModelSEED rxn16013 (toluene dioxygenase; R09151): H2O + TCE = Glyoxalate + 3 Cl-
